# ITPKB, inositol-trisphosphate 3-kinase B (Homo sapiens)

Lipid-related gene in the LIPID MAPS Proteome Database (LMP002619). Gene ID 3707. UniProt P27987.

Synonyms: IP3-3KB; IP3K; IP3K-B; IP3KB; PIG37
Map Location: 1q42.13
Summary: The protein encoded by this protein regulates inositol phosphate metabolism by phosphorylation of second messenger inositol 1,4,5-trisphosphate to Ins(1,3,4,5)P4. The activity of this encoded protein is responsible for regulating the levels of a large number of inositol polyphosphates that are important in cellular signaling. Both calcium/calmodulin and protein phosphorylation mechanisms control its activity. [provided by RefSeq, Jul 2008]
KEGG pathways: Calcium signaling pathway
BioCyc pathways: 1D-myo-inositol hexakisphosphate biosynthesis II (mammalian); D-myo-inositol (1,3,4)-trisphosphate biosynthesis
Reactome pathways: Synthesis of IP3 and IP4 in the cytosol
GO function: inositol-1,4,5-trisphosphate 3-kinase activity (IEA)
Domains: Inositol polyphosphate kinase